Data on one enzyme class from the literature (BRENDA) (part 3 of 3)
Reaction: trans-cinnamate + [reduced NADPH-hemoprotein reductase] + O2 = 4-hydroxycinnamate + [oxidized NADPH-hemoprotein reductase] + H2O
Subunits in Prunus armeniaca: x * 57800, calculated [Pina 2012]
Molecular weight in Prunus armeniaca: 57800 x * 57800, calculated [Pina 2012]
pI in Prunus armeniaca: calculated 9.1 [Pina 2012]
Substrates and products in Capsicum annuum: trans-cinnamate + [reduced NADPH-hemoprotein reductase] + O2 -> 4-hydroxycinnamate + [oxidized NADPH-hemoprotein reductase] + H2O [Phimchan 2014]
Function in Capsicum annuum: metabolism (the enzyme is involved in the capsaicinoid biosynthesis pathway. Enzyme activity is significantly increased for all of the cultivars under drought stress, but the change is not associated with an increase of capsaicinoids) [Phimchan 2014]
Source tissue in Capsicum annuum: fruit [Phimchan 2014]
Natural substrates and products in Brassica napus subsp. rapifera: trans-cinnamate + [reduced NADPH-hemoprotein reductase] + O2 -> 4-hydroxycinnamate + [oxidized NADPH-hemoprotein reductase] + H2O (enzyme is involved in the biosynthesis of lignin precursors) [Rhodes 1976]
Substrates and products in Brassica napus subsp. rapifera: trans-cinnamate + [reduced NADPH-hemoprotein reductase] + O2 -> 4-hydroxycinnamate + [oxidized NADPH-hemoprotein reductase] + H2O [Rhodes 1976]
Source tissue in Brassica napus subsp. rapifera: disc (activity increases during aging of disks from very low initial values) [Rhodes 1976]
Source tissue in Rubus coreanus: fruit (gene expression is first detected in green fruit and is then remarkably reduced in yellow fruit, followed by an increase in red and black fruit. C4H gene in Korean black raspberry plays a role during color development at the late stages of fruit ripening, whereas the expression of C4H gene during the early stages may be related to the accumulation of flavanols) [Baek 2008]
Natural substrates and products in Camellia sinensis: the enzyme plays a critical role in catechins biosynthesis and a crosstalk between phenylpropanoid and flavonoid pathways [Singh 2009]
Cloning in Solanum lycopersicum: the binary vector, renamed pBE:100F/101R, containing the coding region of tomato CYP73A24 in the sense orientation under the control of the CaMV35s promoter and nos terminator is transformed into tomato lines Moneymaker, a wild type line, and Old Gold Crimson, a natural high pigment line [Millar 2007]
Source tissue in Cucumis melo: leaf (viral infections induce cinnamic acid 4-hydroxylase mRNA expression) [Belles 2008]
Cloning in Acacia auriculiformis / Acacia mangium: analysis of sequence variants (single nucleotide polymorphism) [Nur Fariza 2008]
Function in Parthenocissus henryana: metabolism (phenylpropanoid pathway) [Liu 2009]
Natural substrates and products in Angelica gigas Nakai: trans-cinnamate + [reduced NADPH-hemoprotein reductase] + O2 -> 4-coumaric acid + [oxidized NADPH-hemoprotein reductase] + H2O [Park 2010]
Expression in Carthamus tinctorius: up-regulated (expression is induced in early time points after wounding, i.e. 3-6 h. Upon salinity stress, enzyme is highly expressed for the periods of 3-6 h after treatment) [Sadeghi 2013]

Enzyme: EC 1.14.14.91: trans-cinnamate 4-monooxygenase.
Protein in Prunus armeniaca: F6K263 (cv. Goldrich) [Pina 2012]
Names used in Prunus armeniaca: C4H [Pina 2012]
Protein in Capsicum annuum: cultivar Yuyi, Keenoo-Pama, and Huay-Siiton [Phimchan 2014]
Names used in Capsicum annuum: cinnamic-4-hydroxylase [Phimchan 2014]
Protein in Brassica napus subsp. rapifera: studied in [Rhodes 1976]
Protein in Rubus coreanus: studied in [Baek 2008]
Names used in Rubus coreanus: cinnamate-4-hydroxylase [Baek 2008]; RsC4H [Baek 2008]
Protein in Camellia sinensis: C4H (Q6DV44) [Singh 2009]
Names used in Camellia sinensis: cinnamate 4-hydroxylase [Singh 2009]; CsC4H [Singh 2009]
Protein in Solanum lycopersicum: studied in [Millar 2007]
Names used in Solanum lycopersicum: cinnamate 4-hydroxylase [Millar 2007]; CYP73A24 [Millar 2007]
Protein in Cucumis melo: c4H (Q17UB9) (L. cv. Galia) [Belles 2008]
Names used in Cucumis melo: cinnamic acid 4-hydroxylase [Belles 2008]
Protein in Acacia auriculiformis / Acacia mangium: studied in [Nur Fariza 2008]
Names used in Acacia auriculiformis / Acacia mangium: cinnamate 4-hydroxylase [Nur Fariza 2008]
Protein in Parthenocissus henryana: Q3HM04 [Liu 2009]
Names used in Parthenocissus henryana: cinnamate 4-hydroxylase [Liu 2009]
Protein in Angelica gigas Nakai: C4H (F4YRL2) [Park 2010]
Protein in Carthamus tinctorius: C4H (I3RMR5) [Sadeghi 2013]
Protein in Ipomoea batatas Xuzishu 3: c4h (D2WL28) [Wang 2017]
Protein in Gossypium hirsutum cv. Xuzhou 142: C4H1 (E4W6M8), C4H2 (E4W6M9) [Ni 2014]

References:
[Rhodes 1976] Rhodes, M.J.C.; Hill, A.C.R.; Wooltorton, L.S.C. Activity of enzymes involved in lignin biosynthesis in swede root disks (1976), Phytochemistry, 15, 707-710.
[Baek 2008] Baek, M.H.; Chung, B.Y.; Kim, J.H.; Kim, J.S.; Lee, S.S.; An, B.C.; Lee, I.J.; Kim, T.H. cDNA cloning and expression pattern of cinnamate-4-hydroxylase in the Korean black raspberry (2008), BMB Rep., 41, 529-536.
[Singh 2009] Singh, K.; Kumar, S.; Rani, A.; Gulati, A.; Ahuja, P.S. Phenylalanine ammonia-lyase (PAL) and cinnamate 4-hydroxylase (C4H) and catechins (flavan-3-ols) accumulation in tea (2009), Funct. Integr. Genomics, 9, 125-134.
[Millar 2007] Millar, D.J.; Long, M.; Donovan, G.; Fraser, P.D.; Boudet, A.; Danoun, S.; Bramley, P.M.; Bolwell, G.P. Introduction of sense constructs of cinnamate 4-hydroxylase (CYP73A24) in transgenic tomato plants shows opposite effects on flux into stem lignin and fruit flavonoids (2007), Phytochemistry, 68, 1497-1509.
[Belles 2008] Belles, J.M.; Lopez-Gresa, M.P.; Fayos, J.; Pallas, V.; Rodrigo, I.; Conejero, V. Induction of cinnamate 4-hydroxylase and phenylpropanoids in virus-infected cucumber and melon plants (2008), Plant Sci., 174, 524-533.
[Nur Fariza 2008] Nur Fariza, M.; Pang, S.; Choong, C.; Wickneswari, R. Extensive DNA sequence variations in two lignin genes, Cinnamate 4-hydroxylase and Cinnamyl Alcohol Dehydrogenase from Acacia mangium and Acacia auriculiformis (2008), J. Biol. Sci., 8, 687-690.
[Liu 2009] Liu, S.; Hu, Y.; Wang, X.; Han, L.; Song, S.; Cheng, H.; Lin, Z. Isolation and characterization of a gene encoding cinnamate 4-hydroxylase from Parthenocissus henryana (2009), Mol. Biol. Rep., 36, 1605-1610.
[Park 2010] Park, J.H.; Park, N.I.; Xu, H.; Park, S.U. Cloning and characterization of phenylalanine ammonia-lyase and cinnamate 4-hydroxylase and pyranocoumarin biosynthesis in Angelica gigas (2010), J. Nat. Prod., 73, 1394-1397.
[Pina 2012] Pina, A.; Zhebentyayeva, T.; Errea, P.; Abbott, A. Isolation and molecular characterization of cinnamate 4-hydroxylase from apricot and plum (2012), Biol. Plant., 56, 441-450.
[Sadeghi 2013] Sadeghi, M.; Dehghan, S.; Fischer, R.; Wenzel, U.; Vilcinskas, A.; Reza Kavousi, H.; Rahnamaeian, M. Isolation and characterization of isochorismate synthase and cinnamate 4-hydroxylase during salinity stress, wounding, and salicylic acid treatment in Carthamus tinctorius (2013), Plant Signal. Behav., 8, e27335.
[Wang 2017] Wang, A.; Zhu, M.; Luo, Y.; Liu, Y.; Li, R.; Kou, M.; Wang, X.; Zhang, Y.; Meng, X.; Zheng, Y.; Ma, D. A sweet potato cinnamate 4-hydroxylase gene, IbC4H, increases phenolics content and enhances drought tolerance in tobacco (2017), Acta Physiol. Plant., 39, 276.
[Phimchan 2014] Phimchan, P.; Chanthai, S.; Bosland, P.W.; Techawongstien, S. Enzymatic changes in phenylalanine ammonia-lyase, cinnamic-4-hydroxylase, capsaicin synthase, and peroxidase activities in capsicum under drought stress (2014), J. Agric. Food Chem., 62, 7057-7062 .
[Ni 2014] Ni, Z.; Li, B.; Neumann, M.; Lü, M.; Fan, L. Isolation and expression analysis of two genes encoding cinnamate 4-hydroxylase from cotton (Gossypium hirsutum) (2014), J. Integr. Agric., 13, 2102-2112 .